MNXR203987: reaction in the MetaNetX namespace

Reaction: D-glucuronate + 3-Hydroxycarbamazepine = 3-Hydroxy Carbamazepine Glucuronide + H2O
Mass and charge balanced.

The same reaction in each source database:
- VMH 3OH_CBZ_GLC_GLCAASE: Water + 3-Hydroxy Carbamazepine Glucuronide => D-glucuronate + 3-Hydroxycarbamazepine
- VMH 3OH_CBZ_GLC_GLCAASEe: Water + 3-Hydroxy Carbamazepine Glucuronide => D-glucuronate + 3-Hydroxycarbamazepine
- VMH 3OH_CBZ_GLC_GLCAASEepp: Water + 3-Hydroxy Carbamazepine Glucuronide => D-glucuronate + 3-Hydroxycarbamazepine
